AP2M1 (Homo sapiens): relations recorded in Comparative Toxicogenomics Database
This database curates links between chemicals and genes. Its gene-to-gene pairs are inferred by rule, often only because both genes are linked to the same chemical, so the cited papers may not show a direct effect.

AP2M1 is affected by 17beta-hydroxy-17-methylestra-4,9,11-trien-3-one [PMID 17220478]; 4,4'-sulfonyldiphenol [PMID 34186270]; Arsenic Trioxide [PMID 28786057]; Bisphenol B [PMID 34186270]; CD437 [PMID 12958071]; CGP 52608 [PMID 28238834]; FR900359 [PMID 37730182]; Selenium [PMID 19244175]; Vitamin E [PMID 19244175]; acrolein [PMID 32699268, 32845096]; aflatoxin B1 [PMID 27153756]; alpha-pinene [PMID 32699268]; atrazine [PMID 22378314]; azoxystrobin [PMID 33512557]; benzo[a]pyrene [PMID 27901495]; bisphenol A [PMID 31601247, 37567409]; caffeine [PMID 35688186]; cobalt dichloride [PMID 19376846]; coumarin [PMID 35688186]; cyclosporin A [PMID 25562108, 27989131]; deguelin [PMID 33512557]; fulvestrant [PMID 31601247]; haloperidol [PMID 34122009]; ivermectin [PMID 32959892]; lead(0) [PMID 19921347].
AP2M1 is affected by nilotinib [PMID 28786057]; ozone [PMID 32699268, 32845096]; phenobarbital [PMID 19159669]; rotenone [PMID 33512557]; sodium arsenite [PMID 34032870]; sunitinib [PMID 31533062]; ursodeoxycholic acid [PMID 18422935]; valproic acid [PMID 23179753]; volatile organic compound [PMID 32699268].
AP2M1 is in a complex with NDRG1; RORA.